Possible Homo sapiens genes, matched automatically to the figure's text: IRF6, PDGFB, DNASE2, AKT1, AKT2, AKT3, MAPK8, MAPK9, MAPK10, NFKB1, FUT1

Caption: Mechanisms of MASLD. Excess visceral fat storage and high glucose intake promote insulin resistance, hepatic lipid accumulation, and de novo lipogenesis, establishing the metabolic basis of MASLD. Lipotoxicity-induced mitochondrial dysfunction and endoplasmic reticulum stress increase ROS production, trigger mPTP opening, and activate stress signaling pathways such as JNK and NF-κB, thereby promoting hepatocyte injury, Kupffer cell activation, and hepatic fibrogenesis. Gut-derived LPS, genetic/epigenetic factors, and other modulators further exacerbate disease progression. ×: Indicate inhibition. Abbreviations: AKT, Protein kinase B; DNL, De novo lipogenesis; ERs, Endoplasmic reticulum stress; ETC, Electron transport chain; FFA, Free fatty acids; HSC, Hepatic stellate cell; IR, Insulin resistance; JNK, C-Jun N-terminal kinase, LPS, Lipopolysaccharide; NF-κB, Nuclear factor-κB; PNPLA3I148M, Patatin-like phospholipase domain-containing protein 3 isoleucine-to-methionine at position 148; ROS, Reactive oxygen species; TM6SF2E167K, Transmembrane 6 superfamily member 2 glutamate-to-lysine at position 167; mPTP, Mitochondrial permeability transition pore. Created with BioGDP.com [26]
Paper: Natural Alkaloids Against Liver Injury: Mechanistic Insights and Multi-Target Therapeutic Potential. Yating Xiao, et al. Biomolecules. 2026 Jun;16(6). PMC13297065, F2
Pathway figure: Metabolic, lipotoxic and inflammatory mechanisms of metabolic dysfunction-associated steatotic liver disease (MASLD)
